Pathway: 4-amino-4-deoxy-beta-L-arabinose-lipid A biosynthesis
Organism: Escherichia coli (strain K12)

Class: Lipopolysaccharide metabolism

Member: Undecaprenyl phosphate-alpha-4-amino-4-deoxy-L-arabinose arabinosyl transferase, gene arnT (b2257), UniProt P76473, EC 2.4.2.43
  4-amino-4-deoxy-alpha-L-arabinopyranosyl di-trans,octa-cis-undecaprenyl phosphate + lipid IVA = lipid IIA + di-trans,octa-cis-undecaprenyl phosphate. PMID:11535604
  Location: Cell inner membrane; Multi-pass membrane protein
